Text mining of the figure suggests these Homo sapiens genes: MYD88, TRADD, TRAF2, TRAF3, CARD9, CARD11, BCL10, TAB1, TAB2, TRAF6, RELB, NFKB2, GFI1, IL2, IFNG, IL6, STAT3, STAT4, BATF, FOXP3, RORC, TBX21, IL7, EOMES, IL10

Caption: NF-κB-mediated regulation of inflammatory and immunosuppressive CD4+ T-cell lineages. Proposed mechanism of MS pathology implicated by pathway analysis of GWAS-NR candidate genes. This simplified schematic presents an abridged set of interactions in an exploded format for tractability, uses generic labels for several homologous candidates (for example, B7 represents both CD80 and CD86), and does not individually depict each candidate gene implicated in current literature as having relevance to this pathway. Activation of membrane-bound T-cell receptors (TCR), pattern recognition receptors such as dendritic-cell Toll-like receptors and C-type lectins, , and receptors of the TNF superfamily, initiate signal transduction cascades leading to the activation of NF-κB transcriptional programs through canonical and non-canonical pathways, resulting in cytokine production that determines the balance between inflammatory Th1 and Th17 cells, and immunosuppressive regulatory T cells via JAK/STAT signaling to lineage-specific transcription factors. NF-κB activation also promotes the expression of cell adhesion molecules on vascular endothelia, which enable the infiltration of inflammatory T cells across the blood–brain barrier., CLEC, C-type lectin; FcR, Fc receptor; LPS, lipopolysaccharide; TLR, Toll-like receptor; TNFR, TNF-α receptor; Th1, T helper type 1 cell; Treg, T-regulatory cell.
Paper: GWAS analysis implicates NF-κB-mediated induction of inflammatory T cells in multiple sclerosis. J P Hussman, et al. Genes Immun. 2016 Jul;17(5):305-312. PMC4956564, F2
Pathway figure: NFKB-mediated regulation of inflammatory and immunosuppressive CD4+ T-cell lineages
